# Folate sodium
KEGG drug D07985
Also called: Folina (TN)

## Properties
- Formula: C19H17N7O6. 2Na
- Exact mass: 485.1036
- Mol weight: 485.36

## Efficacy
- Anti-anemic, Hematopoietic, Supplement (folic acid)

## Classification
- Anatomical Therapeutic Chemical (ATC) classification > B BLOOD AND BLOOD FORMING ORGANS > B03 ANTIANEMIC PREPARATIONS > B03B VITAMIN B12 AND FOLIC ACID > B03BB Folic acid and derivatives > B03BB01 Folic acid
- Anatomical Therapeutic Chemical (ATC) classification > V VARIOUS > V04 DIAGNOSTIC AGENTS > V04C OTHER DIAGNOSTIC AGENTS > V04CX Other diagnostic agents > V04CX02 Folic acid

## Comment
- ATC code: B03BB01 V04CX02
- Chemical structure group: DG00176
- Product (DG00176): D00070<JP/US>

## Cross-references
- CAS: 6484-89-5
- PubChem: 96024679
- LigandBox: D07985
